Organism: Homo sapiens
Source: HGNC, mainclass

Members (28):
AEBP1, AGBL1, AGBL2, AGBL3, AGBL4, AGBL5, AGTPBP1, CPA1, CPA2, CPA3, CPA4, CPA5, CPA6, CPB1, CPB2, CPD, CPE, CPM, CPN1, CPN2, CPO, CPQ, CPVL, CPXM1, CPXM2, CPZ, PRCP, SCPEP1

Category: M14 carboxypeptidases